Candidate Homo sapiens genes, from OCR of the figure and alias matching: RHOA, ROCK1, LIMK1
Candidate Mus musculus genes, from OCR of the figure and alias matching: Rhoa, Rock1, Limk1

Caption: Molecular signaling partners of ROCK1. This map illustrates the Rho kinase signaling pathway. ROCK1 is the key effector and its downstream targets are all important regulators of a variety of cellular functions which control cell morphology, cell migration, cytoskeletal reorganization, cell differentiation, and cell death. Each of these gene targets are altered in HD
Paper: Rho Kinase Pathway Alterations in the Brain and Leukocytes in Huntington’s Disease. K. Lakshmi Narayanan, et al. Mol Neurobiol. 2016;53:2132-2140. PMC4823347, F5
Pathway figure: Molecular signaling partners of ROCK1
